PTBP1 (polypyrimidine tract binding protein 1)
Signalling relations curated in SPIKE. Organism: Homo sapiens.

- Member of: capped, methylated pre-mRNP:CBC complex (complex); Spliceosomal active C complex with lariat containi (complex)
- Interacts with: MED10 (Y2H) [PMID 17145710]; HNRNPK [PMID 10772858]; KHSRP (IP) [PMID 16713569]; SFPQ (IP) [PMID 15975576, 16713569]; FUS (IP) [PMID 16713569]; SNRPA (IP) [PMID 16189514, 16713569]; HSD3B2 (IP) [PMID 16713569]; YWHAZ [PMID 15161933]; PCBP2 (IP) [PMID 16713569]; PXN (IP) [PMID 16713569]; PTBP1 (Y2H) [PMID 16189514]; PTBP1 (Y2H) [PMID 16189514]; EYA3 (IP) [PMID 16713569]; NPM1 (IP) [PMID 16376875]; HNRNPL (IP) [PMID 16713569]; ZMYM2 (IP) [PMID 15975576]; MED19 (Y2H) [PMID 17145710]; CALCOCO2 (Y2H) [PMID 16189514, 17145710]; IRF2BP1 (IP) [PMID 16713569]; GMPPB (IP) [PMID 16713569]; PCBP3 (IP) [PMID 16713569]; QKI (IP) [PMID 16713569]; GRB2 (Y2H) [PMID 17145710]; PCBP1 (IP) [PMID 16713569]; MED29 (Y2H) [PMID 17145710]